Pathway figure: New Cell-Signaling Pathways for Controlling Cytomegalovirus Replication
Paper: New Cell-Signaling Pathways for Controlling Cytomegalovirus Replication. S. Roy, et al. Am J Transplant. ;14(6):1249-1258. PMC4280670, Figure 1
Candidate Homo sapiens genes, from OCR of the figure and alias matching: EGFR, TLR2, PDGFRA, GRB2, PTEN, TRAF6

Caption: Depicted are schematics of PDGFR-α, MAPK and NF-κB signaling pathways as well as downstream effects and resulting cell activities. Viral proteins that modulate or interact with these pathways at various stages are shown in green. Compounds or antibodies that were reported to inhibit CMV replication by targeting specific steps in a given pathway are shown in red. Cellular proteins appear in gray. CMV, cytomegalovirus; MAPK, mitogen-activated protein kinase; NF-κB, nuclear factor kappa bet; PDGFR, platelet-derived growth factor receptor.
